Pathway figure: Silver nanomaterials: synthesis and (electro/photo) catalytic applications
Paper: Silver nanomaterials: synthesis and (electro/photo) catalytic applications. Rakesh Kumar Sharma, et al. Chem Soc Rev. ;50(20):11293-11380. PMC8942099, F8

Caption: Synthesis of supported Ag composite materials. (a) Fabrication route of CMP for Ag nanoparticle immobilization. Reproduced from ref. with permission, American Chemical Society, copyright 2017. (b) Synthetic pathway of Fe3O4@MIL-100(Fe)/Ag.
